decanoylcarnitine
Rattus norvegicus, Comparative Toxicogenomics Database, MeSH C002893

Effects on cell and tissue processes:
- [Cisplatin affects carnitine metabolic process] which results in decreased abundance of decanoylcarnitine, in Serum (PMID 39182635)
